Curated chemical-gene interactions, Comparative Toxicogenomics Database
Organism: Homo sapiens

Interactions in context:
- the compound results in decreased activity of [GRIN1A protein co-treated with GRIN2A protein] (PMID 21396956)
- the compound results in decreased activity of [GRIN1A protein co-treated with GRIN2B protein] (PMID 21396956)
- the compound results in decreased activity of [GRIN1A protein co-treated with GRIN2C protein] (PMID 21396956)

Compound: conotoxin GV (MeSH C055407)
